Reaction: Menaquinol 8 (MNXM1368769) + orotate (MNXM235) = MK-8 (MNXM1370053) + (S)-dihydroorotate (MNXM252)
Mass and charge balanced.
Compounds:
- Menaquinol 8 (MNXM1368769; biggM:mql8), C51H74O2, charge 0, SMILES CC(C)=CCCC(C)=CCCC(C)=CCCC(C)=CCCC(C)=CCCC(C)=CCCC(C)=CCCC(C)=CCC1=C(O)C2=C(C=CC=C2)C(O)=C1C
- orotate (MNXM235; chebi:30839), C5H3N2O4, charge -1, SMILES O=C1C=C(C(=O)[O-])NC(=O)N1
- MK-8 (MNXM1370053; chebi:205208), C51H72O2, charge 0, SMILES CC(C)=CCCC(C)=CCCC(C)=CCCC(C)=CCCC(C)=CCCC(C)=CCCC(C)=CCCC(C)=CCC1=C(C)C(=O)C2=C(C=CC=C2)C1=O
- (S)-dihydroorotate (MNXM252; chebi:30864), C5H5N2O4, charge -1, SMILES O=C1C[C@@H](C(=O)[O-])NC(=O)N1

The same reaction in each source database:
- BiGG: Menaquinol 8 + Orotate C5H3N2O4 = (S)-Dihydroorotate + Menaquinone 8

Names: Dihydroorotic acid (menaquinone-8)

Source identifiers: BiGG DHORD5
MetaNetX MNXR198931
